Landscape of the mitophagy mechanisms
Mitophagy in Doxorubicin-Induced Cardiotoxicity: Insights into Molecular Biology and Novel Therapeutic Strategies. Heng Zhang, et al. Biomolecules. 2024 Dec;14(12). PMC11674137, F2

Landscape of the mitophagy mechanisms. Mitochondrial autophagy involves multiple interconnected mechanisms that can be broadly categorized into ubiquitin (Ub)-dependent and ubiquitin-independent pathways. The PINK1/Parkin pathway is the most well-studied ubiquitin-dependent mechanism. In addition, a group of mitochondrial autophagy receptors, such as Nix, Bnip3, and FUND1, can directly bind to LC3 without requiring extensive ubiquitination, which characterizes the ubiquitin-independent pathway. These distinct yet complementary pathways play crucial roles in regulating mitochondrial quality control and cellular homeostasis

Automatic matches of the figure's words to Homo sapiens gene names (unchecked): SMURF1, MUL1, TBK1, ULK1, OPTN, PINK1, FUNDC1
